# C6a-C6a:*-C1c:O6a+O6a-O6a+O6a
KEGG reaction class RC00373 (atom-type changes at the reaction centre, the different atoms and the matched atoms)

Substrate-product pairs:
  Formate / (S)-Lactate

Reactions:
  (S)-Lactate <=> Formate + Acetaldehyde (R00753)
